MFS transporter, AAHS family, 2,4-dichlorophenoxyacetate transporter
KEGG ortholog K26748
Symbol: tfdK

Functional classification:
KEGG Orthology (KO) > Brite Hierarchies > Protein families: signaling and cellular processes > Transporters
Transporters > Major facilitator superfamily (MFS) > Organic acid transporters > Aromatic acid:H+ symporter (AAHS) family

Cross-references:
COG: COG2814
TC: 2.A.1.15.3

References:
Leveau JH et al. The tfdK gene product facilitates uptake of 2,4-dichlorophenoxyacetate by Ralstonia eutropha JMP134(pJP4). J Bacteriol 180:2237-43 (1998) PMID:9555911
